Heme O biosynthesis in Shewanella frigidimarina (strain NCIMB 400)

Class: Porphyrin-containing compound metabolism

Sub-pathway: heme O from protoheme
Step 1 of 1: Protoheme IX farnesyltransferase 1, gene cyoE1 (Sfri_0220), UniProt Q089I2, EC 2.5.1.141
  heme b + (2E,6E)-farnesyl diphosphate + H2O = Fe(II)-heme o + diphosphate [RHEA:28070]
  Location: Cell inner membrane; Multi-pass membrane protein
  Evidence for the pathway: by sequence model
Step 1 of 1: Protoheme IX farnesyltransferase 2, gene cyoE2 (Sfri_0250), UniProt Q089F2, EC 2.5.1.141
  heme b + (2E,6E)-farnesyl diphosphate + H2O = Fe(II)-heme o + diphosphate [RHEA:28070]
  Location: Cell inner membrane; Multi-pass membrane protein
  Function: Converts heme B (protoheme IX) to heme O by substitution of the vinyl group on carbon 2 of heme B porphyrin ring with a hydroxyethyl farnesyl side group.
  Evidence for the pathway: by sequence model
